Type: protein
Organism: Homo sapiens

Targets:
- [this protein] up-regulates the activity of GNA13 by binding. PMID 31160049
- [this protein] up-regulates the activity of GNA14 by binding. PMID 31160049
- [this protein] up-regulates the activity of GNAI1 by binding. PMID 31160049
- [this protein] up-regulates the activity of GNAI3 by binding. PMID 31160049
- [this protein] up-regulates the activity of GNAO1 by binding. PMID 31160049
- [this protein] up-regulates the activity of GNAQ by binding. PMID 31160049

Regulator: PRLHR
Identifier: P49683
Protein name: Prolactin-releasing peptide receptor